Processed mume (Non-JPS)
KEGG drug D09233
Also called: Prunus mume fruit; Mume fructus

Properties:
- Source: Prunus mume
- Component: Citrate, Succinate, Malate, (R,R)-Tartaric acid, Sitosterol, Oleanolic acid, Ceryl alcohol, Amigdalin

Efficacy:
- Anthelmintic, Antidiarrheal, Anti-emetic, Antipyretic, Astringent, Expectorant

Classification:
- Therapeutic category of drugs in Japan > 5  Crude drugs and Chinese medicine formulations > 51  Crude drugs > 510  Crude drugs > 5100  Crude drugs
- Risk category of Japanese OTC drugs > Third-class OTC drugs > Crude drugs > Prunus mume fruit
- Traditional Chinese Medicine in Japan > Crude drugs > Stomachic and antidiarrheal drugs > Stomachic and antidiarrheal drugs
- Crude drugs > Dicot plants: rosids > Rosaceae (rose family)
- Drugs listed in the Japanese Pharmacopoeia > Crude drugs (non-JPS)

Comment:
- Rosaceae (rose family) Prunus mume immature fruit (smoke-dried); Standards for non-pharmacopoeial crude drugs
- Therapeutic category: 5100
- Product: D09233<JP>

Cross-references:
- PubChem: 96025913
